SBML model, repository sybila/biodivine-boolean-models: Zerrouk2023 - Large scale computational modeling of the M1 synovial macrophage in rheumatoid arthritis (part 1 of 3)

Publication: PMID 38272919

Created by CaSQ 1.3.0


Species
- IL18/IL18R1_complex: symbol csa6; levels 0-1
- TLR2/TLR6_complex: symbol csa14; levels 0-1; fixed
- TRAF2/TRAF6_complex: symbol csa466; levels 0-1
- TRAF6/TAB1/TAB2/TAK1_complex: symbol csa16; levels 0-1
- RELA/NFKB1_complex_M1 macrophage : nucleus: symbol csa9; levels 0-1
- IKK_complex: symbol csa8; levels 0-1
- IKKE/TBK1_complex: symbol csa58; levels 0-1; fixed
- RELA/NFKB1_complex_M1 macrophage : Cytoplasm: symbol csa13; levels 0-1
- ITGB1/ITGA1_complex: symbol csa297; levels 0-1; fixed
- TRAF6/IRAK1/IRAK4_complex: symbol csa11; levels 0-1
- TRAF6/ECSIT/MEKK1/TAB1/TAB2/TAK1_complex: symbol csa3; levels 0-1
- TNF/TNFRSF1A_complex: symbol csa39; levels 0-1
- MYD88/TIRAP/TOLLIP_complex: symbol csa12; levels 0-1
- UEV1A/UBC13_complex: symbol csa35; levels 0-1; fixed
- TLR9/DNA_complex: symbol csa20; levels 0-1
- IL1/IL1R_complex: symbol csa21; levels 0-1
- SMAD2/SARA_complex: symbol csa59; levels 0-1; fixed
- NFKBIA/RELA/NFKB1_complex: symbol csa2; levels 0-1; fixed
- SHP2/GRB2_complex: symbol csa57; levels 0-1
- GAL/GALR2_complex: symbol csa384; levels 0-1
- TRAM1/TRIF_complex: symbol csa76; levels 0-1
- GNA12/GNA13_complex: symbol csa386; levels 0-1
- notch1/JAG1_complex: symbol csa60; levels 0-1; fixed
- IRAK1/IRAK4_complex: symbol csa33; levels 0-1
- TLR3/dsRNA_complex: symbol csa36; levels 0-1
- GNB/GNG/GNAI3_complex: symbol csa88; levels 0-1; fixed
- TRAF2/RIP1/TRADD/TAK1/TAB1/TAB2_complex: symbol csa38; levels 0-1
- NFKB1/TPL2_complex: symbol csa17; levels 0-1; fixed
- GNB/GNG_complex: symbol csa87; levels 0-1
- CSF2RA/CSF2RB_complex: symbol csa41; levels 0-1; fixed
- IFNAR1/IFNAR2_complex: symbol csa43; levels 0-1; fixed
- ACVR2A/ACVR2B_complex: symbol csa70; levels 0-1; fixed
- ACVR2A/ACVR2B/INHBB_complex: symbol csa306; levels 0-1
- STAT3/STAT3_complex: symbol csa66; levels 0-1
- IFNAR1/IFNAR2/IFNb_complex: symbol csa44; levels 0-1
- STAT4/STAT4_complex: symbol csa84; levels 0-1
- RXRa/NUR77_complex: symbol csa56; levels 0-1
- IKKE/TBK1/TRAF3_complex: symbol csa26; levels 0-1
- TLR1/TLR2/biglycan_complex: symbol csa28; levels 0-1
- gamma secretase complex_complex: symbol csa62; levels 0-1; fixed
- NICD/CSL/SKIP/MAML1/ep300_complex: symbol csa63; levels 0-1
- FASL/FAS_complex: symbol csa91; levels 0-1
- HIF1_complex: symbol csa89; levels 0-1
- IL12RB_complex: symbol csa80; levels 0-1; fixed
- JAK2/TYK2_complex: symbol csa460; levels 0-1
- IL23R/IL12RB1_complex: symbol csa69; levels 0-1; fixed
- IL23R/IL12RB1/IL23_complex: symbol csa67; levels 0-1
- IL12RB/IL12_complex: symbol csa81; levels 0-1
- TLR7/TLR8/ssRNA_complex: symbol csa5; levels 0-1; fixed
- STAT1/STAT2/IRF9_complex: symbol csa49; levels 0-1
- STAT1/STAT1_complex: symbol csa54; levels 0-1
- SMAD2/SMAD4_complex: symbol csa75; levels 0-1
- IFNGR1/IFNGR2_complex: symbol csa64; levels 0-1; fixed
- IFNGR1/IFNGR2/IFNg_complex: symbol csa51; levels 0-1
- IL6/IL6R/IL6ST_complex: symbol csa82; levels 0-1
- ACKR3/CXCL12_complex: symbol csa85; levels 0-1
- CCL2/CCR2_complex: symbol csa86; levels 0-1
- CSF2RA/CSF2RB/CSF2_complex: symbol csa42; levels 0-1
- p300/SP1_complex: symbol csa73; levels 0-1
- NLRP3 INFLAMMASOME_complex: symbol csa90; levels 0-1
- IFNAR1/IFNAR2/IFNa_complex: symbol csa45; levels 0-1
- C5a/C5aR1_complex: symbol csa40; levels 0-1
- CXCR1/IL8_complex: symbol csa92; levels 0-1
- CCL21/CCR7_complex: symbol csa272; levels 0-1
- CXCL13/ACKR4_complex: symbol csa276; levels 0-1
- IKK1/IKK2_complex: symbol csa279; levels 0-1
- RELA/NFKB1/NFKBIE_complex: symbol csa280; levels 0-1; fixed
- TNFSF11/TNFRSF11_complex: symbol csa290; levels 0-1
- ITGB1/ITGA1/col4a_complex: symbol csa298; levels 0-1
- TLR1/TLR2_complex: symbol csa25; levels 0-1; fixed
- TLR4/Md2/CD14/fibrinogen_complex: symbol csa18; levels 0-1; fixed
- ACVR2A/ACVR2B/INHBA_complex: symbol csa71; levels 0-1
- IL11/IL11Ra/IL6ST_complex: symbol csa314; levels 0-1; fixed
- CXCL1/CXCR1_complex: symbol csa377; levels 0-1
- IFNE/IFNAR1/IFNAR2_complex: symbol csa378; levels 0-1
- TLR2/TLR6/biglycan_complex: symbol csa23; levels 0-1
- HLA-B/LILRB1_complex: symbol csa396; levels 0-1; fixed
- STAT5/CRKL_complex: symbol csa405; levels 0-1
- CD40LG/ITGB1/ITGA1_complex: symbol csa458; levels 0-1; fixed
- JAK1/TYK2_complex: symbol csa462; levels 0-1
- JAK1/JAK2_complex: symbol csa464; levels 0-1
- TRADD/TRAF2/RIP1_complex: symbol csa4; levels 0-1
- IL1R_complex: symbol csa467; levels 0-1; fixed
- IL18_M1 macrophage : Extracellular Space: symbol sa1; levels 0-1
- p38 MAP KINASE_phosphorylated_M1 macrophage : nucleus: symbol sa2; levels 0-1
- MK2_phosphorylated: symbol sa3; levels 0-1; fixed
- TAK1: symbol sa5; levels 0-1; fixed
- NIK: symbol sa7; levels 0-1
- MYD88: symbol sa9; levels 0-1
- MKK3_phosphorylated: symbol sa12; levels 0-1
- IL15: symbol sa15; levels 0-1
- IL6_M1 macrophage : Extracellular Space: symbol sa16; levels 0-1
- c5a: symbol sa18; levels 0-1; fixed
- IL1B_M1 macrophage : Extracellular Space: symbol sa20; levels 0-1
- TRADD: symbol sa22; levels 0-1
- NFKBIA_phosphorylated: symbol sa23; levels 0-1
- p38 MAP KINASE_phosphorylated_M1 macrophage : Cytoplasm: symbol sa24; levels 0-1
- TNF_M1 macrophage : Extracellular Space: symbol sa26; levels 0-1
- TLR5: symbol sa27; levels 0-1; fixed
- IRAK4_phosphorylated: symbol sa30; levels 0-1
- IRAK1: symbol sa31; levels 0-1; fixed
- TRAF6_ubiquitinated: symbol sa32; levels 0-1
- PP4: symbol sa33; levels 0-1; fixed
- TAB1: symbol sa34; levels 0-1; fixed
- TAB2_phosphorylated: symbol sa35; levels 0-1
- IRAK3: symbol sa38; levels 0-1; fixed
- MEKK1: symbol sa42; levels 0-1; fixed
- ECSIT: symbol sa43; levels 0-1; fixed
- TPL2: symbol sa44; levels 0-1
- NFKB1: symbol sa45; levels 0-1
- MEK1_phosphorylated: symbol sa47; levels 0-1
- MEK2_phosphorylated: symbol sa49; levels 0-1
- ERK1_phosphorylated_M1 macrophage : Cytoplasm: symbol sa52; levels 0-1
- AP-1: symbol sa53; levels 0-1
- AP-1_phosphorylated: symbol sa54; levels 0-1
- MKK6_phosphorylated: symbol sa56; levels 0-1
- MKK4_phosphorylated: symbol sa58; levels 0-1
- MKK7_phosphorylated: symbol sa60; levels 0-1
- JNK1_phosphorylated_M1 macrophage : Cytoplasm: symbol sa62; levels 0-1
- JNK1_phosphorylated_M1 macrophage : nucleus: symbol sa63; levels 0-1
- TNFA_rna: symbol sa80; levels 0-1
- Bcl2_rna: symbol sa83; levels 0-1
- XIAP: symbol sa88; levels 0-1
- cFLIP: symbol sa92; levels 0-1
- IL12_M1 macrophage : Extracellular Space: symbol sa96; levels 0-1
- COX2_rna: symbol sa98; levels 0-1
- CXCL1_M1 macrophage : Secreted components: symbol sa103; levels 0-1
- CCL3: symbol sa107; levels 0-1
- TNFAIP3_rna: symbol sa109; levels 0-1
- biglycan_simple_molecule: symbol sa112; levels 0-1; fixed
- IRF5_ubiquitinated: symbol sa115; levels 0-1
- Rac1: symbol sa119; levels 0-1
- PI3K: symbol sa121; levels 0-1
- AKT1: symbol sa123; levels 0-1
- CASP9: symbol sa125; levels 0-1
- RAF1: symbol sa129; levels 0-1
- TRAM1: symbol sa134; levels 0-1
- TRAF3: symbol sa136; levels 0-1
- IRF3_phosphorylated: symbol sa139; levels 0-1
- IRF7: symbol sa142; levels 0-1
- OPN: symbol sa152; levels 0-1; fixed
- CXCL10: symbol sa153; levels 0-1
- CXCL11: symbol sa157; levels 0-1
- CXCL9: symbol sa160; levels 0-1
- CD40: symbol sa165; levels 0-1
- CD80: symbol sa168; levels 0-1
- CD86: symbol sa171; levels 0-1
- DNA_simple_molecule: symbol sa176; levels 0-1; fixed
- dsRNA_simple_molecule: symbol sa177; levels 0-1; fixed
- TRIF: symbol sa179; levels 0-1
- ERK1_phosphorylated_M1 macrophage : nucleus: symbol sa180; levels 0-1
- cIAP1: symbol sa183; levels 0-1; fixed
- cFLIP_ubiquitinated: symbol sa185; levels 0-1
- ITCH_phosphorylated: symbol sa187; levels 0-1
- ASK1: symbol sa189; levels 0-1
- Prkcd: symbol sa190; levels 0-1; fixed
- NFAT5: symbol sa192; levels 0-1
- CCL5: symbol sa199; levels 0-1
- JAG1: symbol sa206; levels 0-1
- BCL3_rna: symbol sa208; levels 0-1
- MMP9: symbol sa215; levels 0-1
- MMP14: symbol sa220; levels 0-1
- Vegfc_rna: symbol sa222; levels 0-1
- CSF2_M1 macrophage : Extracellular Space: symbol sa226; levels 0-1
- NOS2: symbol sa228; levels 0-1
- NOS2_phosphorylated: symbol sa229; levels 0-1
- BCL2_M1 macrophage :Mitochondria membrane: symbol sa231; levels 0-1
- BCL2_M1 macrophage :Mitochondria membrane_active: symbol sa232; levels 0-1
- BAD: symbol sa233; levels 0-1; fixed
- FADD: symbol sa235; levels 0-1
- CASP8: symbol sa237; levels 0-1
- CASP3: symbol sa239; levels 0-1
- CASP7: symbol sa241; levels 0-1
- TRAF1_rna: symbol sa243; levels 0-1
- CCL4: symbol sa248; levels 0-1
- MMP3: symbol sa252; levels 0-1
- CCL20: symbol sa256; levels 0-1
- BAX: symbol sa259; levels 0-1
- apoptosis_M1_macrophage_phenotype: symbol sa260; levels 0-1
- angiogenesis_signal_phenotype: symbol sa261; levels 0-1
- inflammation_signal_phenotype: symbol sa265; levels 0-1
- Matrix degradation_signal_phenotype: symbol sa266; levels 0-1
- T cells activation_signal_phenotype: symbol sa267; levels 0-1
- proliferation/survival_M1_macrophage_phenotype: symbol sa268; levels 0-1
- osteoclastogenesis_M1_macrophage_phenotype: symbol sa269; levels 0-1
- IFNa_M1 macrophage : Extracellular Space: symbol sa273; levels 0-1
- IFNb_M1 macrophage : Extracellular Space: symbol sa274; levels 0-1
- MDM2_phosphorylated: symbol sa278; levels 0-1
- p53_phosphorylated: symbol sa280; levels 0-1
- BCL2L1_M1 macrophage :Mitochondria: symbol sa281; levels 0-1
- BCL2L1_M1 macrophage :Mitochondria_active: symbol sa282; levels 0-1
- Mcl1_rna: symbol sa285; levels 0-1
- Bim: symbol sa286; levels 0-1
- IFNg_M1 macrophage : Extracellular Space: symbol sa287; levels 0-1
- STAT2: symbol sa290; levels 0-1; fixed
- STAT1: symbol sa292; levels 0-1
- IRF9: symbol sa293; levels 0-1; fixed
- SOS1: symbol sa295; levels 0-1
- HRAS: symbol sa297; levels 0-1
- p21_rna: symbol sa300; levels 0-1
- notch1: symbol sa304; levels 0-1; fixed
- NICD: symbol sa307; levels 0-1
- NCID: symbol sa308; levels 0-1
- HES1_rna: symbol sa313; levels 0-1
- HEY1_rna: symbol sa316; levels 0-1
- IL10_rna: symbol sa326; levels 0-1
- STAT3: symbol sa331; levels 0-1
- IL23_M1 macrophage : Extracellular Space: symbol sa333; levels 0-1
- INHBA: symbol sa334; levels 0-1; fixed
- CypA: symbol sa335; levels 0-1; fixed
- p15_rna: symbol sa347; levels 0-1
- SARA: symbol sa349; levels 0-1
- SMAD2_phosphorylated: symbol sa350; levels 0-1
- SMAD4: symbol sa351; levels 0-1; fixed
- SOCS3_rna: symbol sa352; levels 0-1
- CCL2_M1 macrophage : Extracellular Space: symbol sa367; levels 0-1
- CSF1_rna: symbol sa368; levels 0-1
- STAT4: symbol sa377; levels 0-1
- IL4_rna: symbol sa385; levels 0-1
- Vegfa_rna: symbol sa390; levels 0-1
- Vegfb_rna: symbol sa394; levels 0-1
- CXCL12_M1 macrophage : Extracellular Space: symbol sa397; levels 0-1
- ARRB2: symbol sa400; levels 0-1
- GNAI3: symbol sa402; levels 0-1
- c-FOS_M1 macrophage : Cytoplasm_active: symbol sa403; levels 0-1
- c-JUN_phosphorylated_M1 macrophage : Cytoplasm: symbol sa404; levels 0-1
- c-JUN: symbol sa405; levels 0-1
- c-FOS_M1 macrophage : Cytoplasm: symbol sa406; levels 0-1
- TSG6: symbol sa407; levels 0-1; fixed
- c-FOS_M1 macrophage : nucleus: symbol sa408; levels 0-1
- c-JUN_phosphorylated_M1 macrophage : nucleus: symbol sa409; levels 0-1
- Hif1b: symbol sa411; levels 0-1; fixed
- Hif1a: symbol sa412; levels 0-1; fixed
- IL18_M1 macrophage : Cytoplasm: symbol sa419; levels 0-1
- IL1B_M1 macrophage : Cytoplasm: symbol sa420; levels 0-1
- Casp1: symbol sa421; levels 0-1; fixed
- NLRP3: symbol sa422; levels 0-1
- ASC: symbol sa423; levels 0-1; fixed
- FAS: symbol sa427; levels 0-1
- DAXX: symbol sa428; levels 0-1
- FOXO_M1 macrophage : Cytoplasm: symbol sa433; levels 0-1
- FOXO_M1 macrophage : nucleus: symbol sa435; levels 0-1
- Sirt1: symbol sa437; levels 0-1; fixed
- CXCR1: symbol sa441; levels 0-1; fixed
- IL8_M1 macrophage : Extracellular Space: symbol sa442; levels 0-1
- Src: symbol sa444; levels 0-1
- HBGEF: symbol sa448; levels 0-1; fixed
- IL23_M1 macrophage : Secreted components: symbol sa2445; levels 0-1
- IL12_M1 macrophage : Secreted components: symbol sa2446; levels 0-1
- IL6_M1 macrophage : Secreted components: symbol sa2447; levels 0-1
- IFNg_M1 macrophage : Secreted components: symbol sa2448; levels 0-1
- IFNb_M1 macrophage : Secreted components: symbol sa2449; levels 0-1
- IFNa_M1 macrophage : Secreted components: symbol sa2450; levels 0-1
- FASL_M1 macrophage : Secreted components: symbol sa2451; levels 0-1
- IL8_M1 macrophage : Secreted components: symbol sa2452; levels 0-1
- CXCL12_M1 macrophage : Secreted components: symbol sa2453; levels 0-1
- CCL2_M1 macrophage : Secreted components: symbol sa2454; levels 0-1
- CSF2_M1 macrophage : Secreted components: symbol sa2455; levels 0-1
- TNF_M1 macrophage : Secreted components: symbol sa2456; levels 0-1
- IL18_M1 macrophage : Secreted components: symbol sa2457; levels 0-1
- IL1B_M1 macrophage : Secreted components: symbol sa2461; levels 0-1
- CCl21: symbol sa2495; levels 0-1; fixed
- CD84: symbol sa2530; levels 0-1
- PRKCQ: symbol sa2541; levels 0-1; fixed
- IKK2_phosphorylated: symbol sa2543; levels 0-1
- IKK1_phosphorylated: symbol sa2546; levels 0-1; fixed
- NFKBIE: symbol sa2550; levels 0-1
- TNFSF11: symbol sa2602; levels 0-1; fixed; UniProt O14788 TNFSF11; GeneID 8600; Ensembl ENSG00000120659; hgnc 11926; hgnc TNFSF11; refseq NM_003701
- col4a4: symbol sa2636; levels 0-1; fixed
- PTK2: symbol sa2649; levels 0-1
- INHBB: symbol sa2688; levels 0-1; fixed
- EDN1: symbol sa2836; levels 0-1
- vcan: symbol sa2876; levels 0-1
- AREG: symbol sa3111; levels 0-1
- CD40LG: symbol sa3115; levels 0-1
- EDA: symbol sa3142; levels 0-1; fixed
- SEMA4A: symbol sa3159; levels 0-1
- ICAM1: symbol sa3182; levels 0-1
- CXCL1_M1 macrophage : Extracellular Space: symbol sa3188; levels 0-1; hgnc 4602; hgnc CXCL1; UniProt P09341 CXCL1; Ensembl ENSG00000163739; GeneID 2919; refseq NM_001511
- IFNE: symbol sa3200; levels 0-1; fixed
- gal: symbol sa3257; levels 0-1; fixed
- RHOA: symbol sa3266; levels 0-1
- PTPN6: symbol sa3309; levels 0-1
- SYK: symbol sa3311; levels 0-1
- PIK3AP1_phosphorylated: symbol sa3313; levels 0-1
- CRKL_phosphorylated: symbol sa3360; levels 0-1
- STAT5_phosphorylated: symbol sa3362; levels 0-1
- c-Myc_rna: symbol sa3367; levels 0-1
- CXCL16: symbol sa3645; levels 0-1
- HLA-DP/DQ/DR: symbol sa3648; levels 0-1; fixed
- LTA: symbol sa3655; levels 0-1
- col4a5: symbol sa3714; levels 0-1; fixed
- CXCL13: symbol sa3717; levels 0-1; fixed
- HMGB1: symbol sa3731; levels 0-1
- ICOSLG: symbol sa3798; levels 0-1; fixed
- LGALS9: symbol sa3808; levels 0-1; fixed
- JAK2: symbol sa3818; levels 0-1
- JAK1: symbol sa3825; levels 0-1
- TRAF6: symbol sa10; levels 0-1; fixed
- osteoclastogenesis_signal_phenotype: symbol sa3830; levels 0-1
- proliferation/survival_signal_phenotype: symbol sa3831; levels 0-1
- apoptosis_signal_phenotype: symbol sa3832; levels 0-1
- FASL_M1 macrophage : Extracellular Space: symbol sa3833; levels 0-1
- Cell chemotaxis/migration_signal_phenotype: symbol sa3834; levels 0-1
- SMAD7: symbol sa3835; levels 0-1; fixed
- INPP5A: symbol sa3836; levels 0-1; fixed
- DUSP1: symbol sa3837; levels 0-1; fixed
- PRKG1: symbol sa3838; levels 0-1; fixed
- LILRB1: symbol sa3842; levels 0-1; fixed

Logical rules
- IL18/IL18R1_complex: level 1 if sa1 = 1; otherwise 0
   inputs: IL18_M1 macrophage : Extracellular Space (activates)
   PMID 10679398
- TRAF2/TRAF6_complex: level 1 if csa290 = 1; otherwise 0
   inputs: TNFSF11/TNFRSF11_complex (activates)
   Reference hsa04064+7189
- TRAF6/TAB1/TAB2/TAK1_complex: level 1 if sa32 = 1 and sa35 = 1 and sa34 = 1 and sa5 = 1 and sa34 = 1 and csa466 = 1; otherwise 0
   inputs: TRAF6_ubiquitinated (activates), TAB2_phosphorylated (activates), TAB1 (activates), TAK1 (activates), TRAF2/TRAF6_complex (activates)
   PMID 11518704
   Reference hsa04064+6887
- RELA/NFKB1_complex_M1 macrophage : nucleus: level 1 if (sa335 = 1 or sa190 = 1) and csa13 = 1; otherwise 0
   inputs: RELA/NFKB1_complex_M1 macrophage : Cytoplasm (activates), CypA (activates), Prkcd (activates)
   PMID 9824778, PMID 8630106
- IKK_complex: level 1 if csa16 = 1 or csa3 = 1 or sa123 = 1 or csa38 = 1 or sa7 = 1 or csa4 = 1 or csa42 = 1; otherwise 0
   inputs: TRAF6/TAB1/TAB2/TAK1_complex (activates), TRAF6/ECSIT/MEKK1/TAB1/TAB2/TAK1_complex (activates), AKT1 (activates), TRAF2/RIP1/TRADD/TAK1/TAB1/TAB2_complex (activates), NIK (activates), TRADD/TRAF2/RIP1_complex (activates), CSF2RA/CSF2RB/CSF2_complex (activates)
   PMID 10837071, PMID 9689078, PMID 18292232, PMID 10795740, PMID 19609947, PMID 26896735
   Reference hsa04620+6885 Reference hsa04151+207 Reference hsa04668+6885
- RELA/NFKB1_complex_M1 macrophage : Cytoplasm: level 1 if (csa8 = 1 or csa26 = 1) and csa2 = 1 or csa280 = 1 and csa279 = 1; otherwise 0
   inputs: NFKBIA/RELA/NFKB1_complex (activates), IKK_complex (activates), IKKE/TBK1/TRAF3_complex (activates), RELA/NFKB1/NFKBIE_complex (activates), IKK1/IKK2_complex (activates)
   PMID 16301742, PMID 12692549, PMID 27014261, PMID 17804627, PMID 17047224, PMID 15352157
   Reference hsa04620+4790
- TRAF6/IRAK1/IRAK4_complex: level 1 if sa10 = 1 and csa33 = 1 and sa38 = 0; otherwise 0
   inputs: TRAF6 (activates), IRAK1/IRAK4_complex (activates), IRAK3 (inhibits)
   PMID 11518704
- TRAF6/ECSIT/MEKK1/TAB1/TAB2/TAK1_complex: level 1 if sa42 = 1 and sa43 = 1 and sa32 = 1 and sa5 = 1 and sa34 = 1 and sa35 = 1; otherwise 0
   inputs: MEKK1 (activates), ECSIT (activates), TRAF6_ubiquitinated (activates), TAK1 (activates), TAB1 (activates), TAB2_phosphorylated (activates)
   PMID 10465784
- TNF/TNFRSF1A_complex: level 1 if sa26 = 1; otherwise 0
   inputs: TNF_M1 macrophage : Extracellular Space (activates)
   PMID 16474009
- MYD88/TIRAP/TOLLIP_complex: level 1 if csa28 = 1 or csa23 = 1; otherwise 0
   inputs: TLR1/TLR2/biglycan_complex (activates), TLR2/TLR6/biglycan_complex (activates)
   Reference hsa04620+7097 Reference hsa04620+10333
- TLR9/DNA_complex: level 1 if sa176 = 1; otherwise 0
   inputs: DNA_simple_molecule (activates)
- IL1/IL1R_complex: level 1 if sa20 = 1 and csa467 = 1; otherwise 0
   inputs: IL1B_M1 macrophage : Extracellular Space (activates), IL1R_complex (activates)
   PMID 3011895
- SHP2/GRB2_complex: level 1 if sa3818 = 1 or csa464 = 1 or csa462 = 1 or csa460 = 1; otherwise 0
   inputs: JAK2 (activates), JAK1/JAK2_complex (activates), JAK1/TYK2_complex (activates), JAK2/TYK2_complex (activates)
   PMID 9794795, PMID 22215012
   Reference hsa04630+5781 Reference hsa04630+3717
- GAL/GALR2_complex: level 1 if sa3257 = 1; otherwise 0
   inputs: gal (activates)
   PMID 17604107
- TRAM1/TRIF_complex: level 1 if sa179 = 1 and sa134 = 1; otherwise 0
   inputs: TRIF (activates), TRAM1 (activates)
   PMID 21826793
- GNA12/GNA13_complex: level 1 if csa384 = 1; otherwise 0
   inputs: GAL/GALR2_complex (activates)
   PMID 109805993
- IRAK1/IRAK4_complex: level 1 if sa30 = 1 and sa31 = 1; otherwise 0
   inputs: IRAK4_phosphorylated (activates), IRAK1 (activates)
   PMID 30076215, PMID 20862390
   Reference hsa04620+3654
- TLR3/dsRNA_complex: level 1 if sa177 = 1; otherwise 0
   inputs: dsRNA_simple_molecule (activates)
- TRAF2/RIP1/TRADD/TAK1/TAB1/TAB2_complex: level 1 if csa4 = 1 and sa5 = 1 and sa35 = 1 and sa34 = 1; otherwise 0
   inputs: TRADD/TRAF2/RIP1_complex (activates), TAK1 (activates), TAB2_phosphorylated (activates), TAB1 (activates)
   PMID 12547194, PMID 16260783
- GNB/GNG_complex: level 1 if (csa86 = 1 or csa92 = 1 or csa272 = 1 or csa377 = 1) and csa88 = 1; otherwise 0
   inputs: GNB/GNG/GNAI3_complex (activates), CCL2/CCR2_complex (activates), CXCR1/IL8_complex (activates), CCL21/CCR7_complex (activates), CXCL1/CXCR1_complex (activates)
   Reference hsa04062+1230 Reference hsa04062+3577
- ACVR2A/ACVR2B/INHBB_complex: level 1 if sa2688 = 1 and csa70 = 1; otherwise 0
   inputs: INHBB (activates), ACVR2A/ACVR2B_complex (activates)
   Reference hsa04350+3625
- STAT3/STAT3_complex: level 1 if sa331 = 1; otherwise 0
   inputs: STAT3 (activates)
   PMID 27734410
- IFNAR1/IFNAR2/IFNb_complex: level 1 if sa274 = 1 and csa43 = 1; otherwise 0
   inputs: IFNb_M1 macrophage : Extracellular Space (activates), IFNAR1/IFNAR2_complex (activates)
   Reference hsa04151+3455
- STAT4/STAT4_complex: level 1 if sa377 = 1; otherwise 0
   inputs: STAT4 (activates)
- RXRa/NUR77_complex: level 1 if sa123 = 0; otherwise 0
   inputs: AKT1 (inhibits)
   Reference hsa04151+207
- IKKE/TBK1/TRAF3_complex: level 1 if sa136 = 1 and csa58 = 1; otherwise 0
   inputs: TRAF3 (activates), IKKE/TBK1_complex (activates)
   PMID 24929003
   Reference hsa04620+7187
- TLR1/TLR2/biglycan_complex: level 1 if sa112 = 1 and csa25 = 1; otherwise 0
   inputs: biglycan_simple_molecule (activates), TLR1/TLR2_complex (activates)
- NICD/CSL/SKIP/MAML1/ep300_complex: level 1 if sa307 = 1; otherwise 0
   inputs: NICD (activates)
- FASL/FAS_complex: level 1 if sa3833 = 1 and sa427 = 1; otherwise 0
   inputs: FASL_M1 macrophage : Extracellular Space (activates), FAS (activates)
   Reference hsa04210+355